RHEA:55156: eukaryotic sulfide quinone oxidoreductase

Enzyme classification: EC 1.8.5.8, eukaryotic sulfide quinone oxidoreductase
Equation: a quinone + hydrogen sulfide + glutathione + H(+) = S-sulfanylglutathione + a quinol
Left side:
- a quinone [1,4-benzoquinones]: CHEBI:132124; formula C6O2R4, charge 0; SMILES [1*]C1=C([2*])C(=O)C([3*])=C([4*])C1=O
- hydrogen sulfide [hydrosulfide]: CHEBI:29919; formula HS, charge -1; SMILES [SH-]
- glutathione [glutathionate(1−)]: CHEBI:57925; formula C10H16N3O6S, charge -1; SMILES [NH3+][C@@H](CCC(=O)N[C@@H](CS)C(=O)NCC(=O)[O-])C(=O)[O-]
- H(+) [hydron]: CHEBI:15378; formula H, charge 1; SMILES [H+]
Right side:
- S-sulfanylglutathione [S-sulfanylglutathionate(1−)]: CHEBI:58905; formula C10H16N3O6S2, charge -1; SMILES [NH3+][C@@H](CCC(=O)N[C@@H](CSS)C(=O)NCC(=O)[O-])C(=O)[O-]
- a quinol [hydroquinones]: CHEBI:24646; formula C6H2O2R4, charge 0; SMILES [1*]c1c([2*])c(O)c([3*])c([4*])c1O
Reaction SMILES (left to right): [1*]C1=C([2*])C(=O)C([3*])=C([4*])C1=O.[H][S-].[NH3+][C@@H](CCC(=O)N[C@@H](CS)C(=O)NCC(=O)[O-])C(=O)[O-].[H+]>>[NH3+][C@@H](CCC(=O)N[C@@H](CSS)C(=O)NCC(=O)[O-])C(=O)[O-].[1*]C1=C(O)C([4*])=C([3*])C(O)=C1[2*]
Status: approved, chemically balanced.
Gene Ontology function: GO:0106436 glutathione-dependent sulfide quinone oxidoreductase activity
Cross-references: MetaCyc RXN-19036; KEGG R11929
General form of 1 reaction(s):
- ubiquinone-10 + hydrogen sulfide + glutathione + H(+) = S-sulfanylglutathione + ubiquinol-10 (RHEA:62608)

Enzymes curated in Swiss-Prot (3 proteins, 3 organisms):
- Homo sapiens (Human): SQOR, Sulfide:quinone oxidoreductase, mitochondrial (Q9Y6N5; physiological direction left-to-right; experimental; PMID:25225291, PMID:29715001, PMID:32160317)
- Dictyostelium discoideum (Social amoeba): sqor, Sulfide:quinone oxidoreductase, mitochondrial (Q54DK1; by similarity)
- Mus musculus (Mouse): Sqor, Sulfide:quinone oxidoreductase, mitochondrial (Q9R112; physiological direction left-to-right; by similarity)

Literature: PMID:10224084, PMID:25225291, PMID:22852582, PMID:18494801
